Pathway: pentose and glucuronate interconversion
Organism: Streptococcus suis (strain 05ZYH33)

Class: Carbohydrate metabolism

Member: Mannonate dehydratase, gene uxuA (SSU05_1157), UniProt A4VVI4, EC 4.2.1.8
  D-mannonate = 2-dehydro-3-deoxy-D-gluconate + H2O [RHEA:20097]
  Cofactors: Fe(2+), Mn(2+)
  Function: Catalyzes the dehydration of D-mannonate.
  Evidence for the pathway: by sequence model
